Possible Homo sapiens genes, matched automatically to the figure's text: CER1

Caption: Gene comparisons among K. flaccidum, C. reinhardtii and A. thaliana. (A) Genes involved in the wax biosynthetic pathway. (B) Genes involved in the ABCG transporter. Gene homologs for the respective species are shown by the presence of the open and filled circles as indicated. Multiple homologs in a species are represented by multiple circles. Abbreviations: ABCG, ATP binding cassette subfamily G; CER, Eceriferum; ECR, Enoyl-CoA reuctase; FAR, Fatty acid reductase; HACD, Hydroxyacyl-CoA dehydrase; KCR, Ketoacyl-CoA reductase; KCS, ketoacyl-CoA synthase; MAH1, Mid-chain alkane hydroxylase1; WSD, Wax ester synhtase.
Paper: Primitive Extracellular Lipid Components on the Surface of the Charophytic Alga Klebsormidium flaccidum and Their Possible Biosynthetic Pathways as Deduced from the Genome Sequence. Satoshi Kondo, et al. Front Plant Sci. 2016;7:952. PMC4927632, F3
Pathway figure: Gene comparisons among K
